An enzyme

Reaction
- pregnan-21-ol + NAD+ = pregnan-21-al + NADH + H+

Reactions in KEGG
- Pregnan-21-ol + NAD+ <=> Pregnan-21-al + NADH + H+ (R03043)

Substrates
- pregnan-21-ol; NAD+

Products
- pregnan-21-al; NADH; H+

The enzyme described above: 21-hydroxysteroid dehydrogenase (NAD+)
EC 1.1.1.150
Class: Oxidoreductases > Acting on the CH-OH group of donors > With NAD+ or NADP+ as acceptor
Systematic name: 21-hydroxysteroid:NAD+ 21-oxidoreductase
Also called: 21-hydroxysteroid dehydrogenase (NAD+)

Comment
- Acts on a number of 21-hydroxycorticosteroids.

History
- EC 1.1.1.150 created 1972

References
- MONDER C and WHITE A. THE 21-HYDROXYSTEROID DEHYDROGENASES OF LIVER. A NICOTINAMIDE ADENINE DINUCLEOTIDE PHOSPHATE DEHYDROGENASE AND TWO NICOTINAMIDE ADENINE DINUCLEOTIDE DEHYDROGENASES. J Biol Chem 240:71-7 (1965) PMID:14253469
